Carbohydrate degradation in Rhodospirillum rubrum

Class: Carbohydrate degradation

Member: Ribulose-phosphate 3-epimerase, gene rpe, UniProt P51013, EC 5.1.3.1
  D-ribulose 5-phosphate = D-xylulose 5-phosphate [RHEA:13677]
  Cofactors: a divalent metal cation
  Evidence for the pathway: by sequence model
